Pathway figure: Mitochondrial Dysfunction Pathway Alterations Offer Potential Biomarkers and Therapeutic Targets for Ovarian Cancer
Paper: Mitochondrial Dysfunction Pathway Alterations Offer Potential Biomarkers and Therapeutic Targets for Ovarian Cancer. Liang Shen, et al. Oxid Med Cell Longev. 2022;2022:5634724. PMC9045977, F1

Caption: Essential roles of mitochondria in ovarian cancer. ATP: adenosine triphosphate; ROS: reactive oxygen species. Reproduced from Li and Zhan (2020) [], with permission from John Wiley & Sons Ltd., copyright 2020.
